Reaction: S-adenosyl-L-homocysteine (MNXM1102167) + H(+) (MNXM1) + methylarsonate (MNXM2131) = S-adenosyl-L-methionine (MNXM1363767) + arsenite (MNXM739272)
Mass and charge balanced.
Compounds:
- S-adenosyl-L-homocysteine (MNXM1102167; chebi:57856), C14H20N6O5S, charge 0, SMILES NC1=NC=NC2=C1N=CN2[C@@H]1O[C@H](CSCC[C@H]([NH3+])C(=O)[O-])[C@@H](O)[C@H]1O
- H(+) (MNXM1; mnx:PROTON), H, charge 1, SMILES [H+]
- methylarsonate (MNXM2131; chebi:33409), CH4AsO3, charge -1, SMILES [H]O[As](=O)([O-])C([H])([H])[H]
- S-adenosyl-L-methionine (MNXM1363767; chebi:59789), C15H23N6O5S, charge 1, SMILES C[S+](CC[C@H]([NH3+])C(=O)[O-])C[C@H]1O[C@@H](N2C=NC3=C2N=CN=C3N)[C@H](O)[C@@H]1O
- arsenite (MNXM739272; chebi:29242), H2AsO3, charge -1, SMILES [H]O[As]([O-])O[H]

The same reaction in each source database:
- ModelSEED: S-Adenosyl-L-methionine + Arsenite = S-Adenosyl-homocysteine + H+ + Methylarsonate

Names: S-adenosyl-L-methionine:arsenite As-methyltransferase; R05755; S-adenosyl-L-methionine:arsenic(III) methyltransferase; S-adenosyl-L-methionine:methylarsonite As-methyltransferase; arsenite methyltransferase; methylarsonite methyltransferase; 2.1.1.137-RXN.c
EC numbers: 2.1.1.137 (arsenite methyltransferase)
Source identifiers: ModelSEED rxn04009, ModelSEED rxn17412
MetaNetX MNXR149314
